Curated chemical-gene interactions, Comparative Toxicogenomics Database (part 3 of 3)
Organism: Rattus norvegicus

- the compound inhibits the reaction [Oxaliplatin results in decreased glutathione peroxidase activity], in Kidney (PMID 38037725)
- the compound inhibits the reaction [Oxaliplatin results in decreased glutathione peroxidase activity], in Liver (PMID 38037725)
- the compound inhibits the reaction [[Oxygen deficiency co-treated with Oxygen] results in decreased glutathione peroxidase activity], in Heart, Myoblasts, Cell Line (PMID 25773745)
- the compound inhibits the reaction [Cisplatin results in decreased glutathione transferase activity], in Kidney (PMID 26612654)
- [the compound co-treated with Pioglitazone] inhibits the reaction [Quinolinic Acid results in decreased grooming behavior] (PMID 30130594)
- the compound inhibits the reaction [Quinolinic Acid results in decreased grooming behavior] (PMID 30130594)
- the compound inhibits the reaction [p-Methoxy-N-methylphenethylamine results in increased histamine secretion], in Peritoneal Cavity, Mast Cells, Cells, Cultured (PMID 24131540)
- the compound inhibits the reaction [3-nitropropionic acid results in increased hydrogen peroxide biosynthetic process], in Brain (PMID 22871521)
- the compound inhibits the reaction [Cisplatin results in increased hydrogen peroxide biosynthetic process], in Kidney (PMID 26612654)
- the compound inhibits the reaction [[Cyclophosphamide affects hydroperoxide metabolic process] which results in increased abundance of Hydrogen Peroxide], in Liver (PMID 33992719)
- [the compound co-treated with Pioglitazone] inhibits the reaction [Quinolinic Acid results in increased inflammatory response], in Corpus Striatum (PMID 30130594)
- the compound results in increased inflammatory response, in Kidney (PMID 37865952)
- the compound results in increased intestinal motility, in Intestines (PMID 31614129)
- the compound inhibits the reaction [Cyclophosphamide results in decreased lactate dehydrogenase activity], in Liver (PMID 33992719)
- the compound inhibits the reaction [Cyclophosphamide results in increased lactate dehydrogenase activity], in Serum (PMID 33992719)
- the compound inhibits the reaction [sodium arsenite results in increased lactate dehydrogenase activity], in Serum (PMID 27174133)
- the compound inhibits the reaction [Cisplatin results in decreased L-ascorbic acid biosynthetic process], in Kidney (PMID 26612654)
- the compound inhibits the reaction [Cisplatin affects L-ascorbic acid metabolic process], in Corpus Striatum (PMID 26120027)
- the compound inhibits the reaction [[Cisplatin affects L-ascorbic acid metabolic process] which results in decreased abundance of Ascorbic Acid], in Corpus Striatum (PMID 26120027)
- the compound inhibits the reaction [Cyclophosphamide results in decreased L-aspartate:2-oxoglutarate aminotransferase activity], in Liver (PMID 33992719)
- the compound inhibits the reaction [Cyclophosphamide results in increased L-aspartate:2-oxoglutarate aminotransferase activity], in Serum (PMID 33992719)
- the compound inhibits the reaction [Oxaliplatin results in increased L-aspartate:2-oxoglutarate aminotransferase activity], in Serum (PMID 38037725)
- the compound inhibits the reaction [Tobacco Smoke Pollution results in increased leukocyte migration], in Lung (PMID 22985397)
- the compound inhibits the reaction [potassium bromate results in increased leukocyte migration involved in inflammatory response], in Kidney (PMID 37865952)
- the compound affects the reaction [[Cyclophosphamide affects lipid catabolic process] which results in increased abundance of Malondialdehyde], in Liver (PMID 33992719)
- [the compound co-treated with Pioglitazone] inhibits the reaction [Quinolinic Acid results in increased lipid catabolic process], in Corpus Striatum (PMID 30130594)
- the compound inhibits the reaction [3-nitropropionic acid results in increased lipid catabolic process], in Brain (PMID 21945202)
- the compound inhibits the reaction [3-nitropropionic acid results in increased lipid catabolic process], in Plasma (PMID 21945202)
- the compound inhibits the reaction [[bisphenol A affects lipid catabolic process] which results in increased abundance of Malondialdehyde], in Heart (PMID 32810514)
- the compound inhibits the reaction [[bisphenol A affects lipid catabolic process] which results in increased abundance of Malondialdehyde], in Kidney (PMID 32172062)
- the compound inhibits the reaction [bisphenol A promotes the reaction [[NG-Nitroarginine Methyl Ester affects lipid catabolic process] which results in increased abundance of Malondialdehyde]], in Kidney (PMID 32172062)
- the compound inhibits the reaction [Cisplatin results in increased lipid catabolic process], in Kidney (PMID 26612654)
- the compound inhibits the reaction [[NG-Nitroarginine Methyl Ester affects lipid catabolic process] which results in increased abundance of Malondialdehyde], in Heart (PMID 32810514)
- the compound inhibits the reaction [[NG-Nitroarginine Methyl Ester affects lipid catabolic process] which results in increased abundance of Malondialdehyde], in Kidney (PMID 32172062)
- the compound inhibits the reaction [[[NG-Nitroarginine Methyl Ester co-treated with bisphenol A] affects lipid catabolic process] which results in increased abundance of Malondialdehyde], in Heart (PMID 32810514)
- the compound inhibits the reaction [NG-Nitroarginine Methyl Ester promotes the reaction [[bisphenol A affects lipid catabolic process] which results in increased abundance of Malondialdehyde]], in Kidney (PMID 32172062)
- the compound inhibits the reaction [Quinolinic Acid results in increased lipid catabolic process], in Corpus Striatum (PMID 30130594)
- the compound inhibits the reaction [sodium arsenite results in increased lipid catabolic process], in Heart (PMID 27174133)
- the compound inhibits the reaction [bisphenol A results in increased lipid oxidation], in Plasma (PMID 32428650)
- the compound inhibits the reaction [[bisphenol A results in increased lipid oxidation] which results in increased abundance of Malondialdehyde], in Plasma (PMID 32428650)
- the compound inhibits the reaction [[Caffeine promotes the reaction [potassium bromate results in increased lipid oxidation]] which results in increased abundance of Malondialdehyde], in Kidney (PMID 37865952)
- the compound inhibits the reaction [Cisplatin results in increased lipid oxidation], in Corpus Striatum (PMID 26120027)
- the compound inhibits the reaction [[Cisplatin results in increased lipid oxidation] which results in increased abundance of Malondialdehyde], in Corpus Striatum (PMID 26120027)
- the compound inhibits the reaction [[NG-Nitroarginine Methyl Ester co-treated with bisphenol A] results in increased lipid oxidation], in Plasma (PMID 32428650)
- the compound inhibits the reaction [[[NG-Nitroarginine Methyl Ester co-treated with bisphenol A] results in increased lipid oxidation] which results in increased abundance of Malondialdehyde], in Plasma (PMID 32428650)
- the compound inhibits the reaction [NG-Nitroarginine Methyl Ester results in increased lipid oxidation], in Plasma (PMID 32428650)
- the compound inhibits the reaction [[NG-Nitroarginine Methyl Ester results in increased lipid oxidation] which results in increased abundance of Malondialdehyde], in Plasma (PMID 32428650)
- the compound inhibits the reaction [[potassium bromate results in increased lipid oxidation] which results in increased abundance of Malondialdehyde], in Kidney (PMID 37865952)
- [NG-Nitroarginine Methyl Ester co-treated with bisphenol A co-treated with the compound] results in increased lipid oxidation, in Plasma (PMID 32428650)
- [[NG-Nitroarginine Methyl Ester co-treated with bisphenol A co-treated with the compound] results in increased lipid oxidation] which results in increased abundance of Malondialdehyde, in Plasma (PMID 32428650)
- [the compound co-treated with Pioglitazone] inhibits the reaction [Quinolinic Acid results in decreased locomotion involved in locomotory behavior] (PMID 30130594)
- the compound inhibits the reaction [[bisphenol A co-treated with NG-Nitroarginine Methyl Ester] results in decreased locomotion involved in locomotory behavior] (PMID 32810514)
- the compound inhibits the reaction [NG-Nitroarginine Methyl Ester results in decreased locomotion involved in locomotory behavior] (PMID 32810514)
- the compound inhibits the reaction [Quinolinic Acid results in decreased locomotion involved in locomotory behavior] (PMID 30130594)
- the compound inhibits the reaction [sodium arsenite results in decreased NADH dehydrogenase (ubiquinone) activity], in Heart, Mitochondria (PMID 27174133)
- the compound inhibits the reaction [potassium bromate results in increased necrotic cell death], in Kidney Tubules (PMID 37865952)
- the compound results in increased necrotic cell death, in Kidney Tubules (PMID 37865952)
- [bisphenol A co-treated with the compound] results in increased negative regulation of arginase activity, in Penis (PMID 32428650)
- [NG-Nitroarginine Methyl Ester co-treated with bisphenol A co-treated with the compound] results in increased negative regulation of ATP-dependent activity, in Penis (PMID 32428650)
- [NG-Nitroarginine Methyl Ester co-treated with bisphenol A co-treated with the compound] results in increased negative regulation of hydrolase activity, in Penis (PMID 32428650)
- [NG-Nitroarginine Methyl Ester co-treated with the compound] results in increased negative regulation of hydrolase activity, in Penis (PMID 32428650)
- the compound results in increased negative regulation of mitotic cell cycle, in Muscle, Smooth, Vascular, Cells, Cultured (PMID 18951945)
- [[bisphenol A co-treated with the compound] results in increased negative regulation of nitric oxide biosynthetic process] which results in decreased abundance of Nitrogen Oxides, in Penis (PMID 32428650)
- the compound inhibits the reaction [bisphenol A results in increased negative regulation of nitric oxide biosynthetic process], in Penis (PMID 32428650)
- the compound inhibits the reaction [[bisphenol A results in increased negative regulation of nitric oxide biosynthetic process] which results in decreased abundance of Nitrogen Oxides], in Penis (PMID 32428650)
- the compound inhibits the reaction [[NG-Nitroarginine Methyl Ester co-treated with bisphenol A] results in increased negative regulation of nitric oxide biosynthetic process], in Penis (PMID 32428650)
- the compound inhibits the reaction [[[NG-Nitroarginine Methyl Ester co-treated with bisphenol A] results in increased negative regulation of nitric oxide biosynthetic process] which results in decreased abundance of Nitrogen Oxides], in Penis (PMID 32428650)
- the compound inhibits the reaction [NG-Nitroarginine Methyl Ester results in increased negative regulation of nitric oxide biosynthetic process], in Penis (PMID 32428650)
- the compound inhibits the reaction [[NG-Nitroarginine Methyl Ester results in increased negative regulation of nitric oxide biosynthetic process] which results in decreased abundance of Nitrogen Oxides], in Penis (PMID 32428650)
- [NG-Nitroarginine Methyl Ester co-treated with the compound] results in increased negative regulation of nitric oxide biosynthetic process, in Penis (PMID 32428650)
- [[NG-Nitroarginine Methyl Ester co-treated with the compound] results in increased negative regulation of nitric oxide biosynthetic process] which results in decreased abundance of Nitrogen Oxides, in Penis (PMID 32428650)
- [the compound co-treated with Pioglitazone] inhibits the reaction [Quinolinic Acid results in decreased neuromuscular process controlling balance] (PMID 30130594)
- the compound inhibits the reaction [Quinolinic Acid results in decreased neuromuscular process controlling balance] (PMID 30130594)
- the compound inhibits the reaction [Tobacco Smoke Pollution results in increased neutrophil migration], in Lung (PMID 22985397)
- [the compound co-treated with Pioglitazone] inhibits the reaction [Quinolinic Acid results in increased nitric oxide biosynthetic process], in Corpus Striatum (PMID 30130594)
- the compound inhibits the reaction [Cisplatin results in increased nitric oxide biosynthetic process], in Kidney (PMID 26612654)
- the compound inhibits the reaction [Quinolinic Acid results in increased nitric oxide biosynthetic process], in Corpus Striatum (PMID 30130594)
- the compound inhibits the reaction [sodium arsenite results in increased nitric oxide biosynthetic process], in Heart (PMID 27174133)
- the compound inhibits the reaction [[bisphenol A affects nitric oxide metabolic process] which results in decreased abundance of Nitric Oxide], in Brain (PMID 32810514)
- the compound inhibits the reaction [[bisphenol A affects nitric oxide metabolic process] which results in decreased abundance of Nitric Oxide], in Eye (PMID 32172062)
- the compound inhibits the reaction [[[bisphenol A co-treated with NG-Nitroarginine Methyl Ester] affects nitric oxide metabolic process] which results in decreased abundance of Nitric Oxide], in Brain (PMID 32810514)
- the compound inhibits the reaction [[Caffeine affects nitric oxide metabolic process] which results in decreased abundance of Nitric Oxide], in Kidney (PMID 37865952)
- the compound inhibits the reaction [Cisplatin results in increased nitric oxide metabolic process], in Corpus Striatum (PMID 26120027)
- the compound inhibits the reaction [[NG-Nitroarginine Methyl Ester affects nitric oxide metabolic process] which results in decreased abundance of Nitric Oxide], in Brain (PMID 32810514)
- the compound inhibits the reaction [[NG-Nitroarginine Methyl Ester affects nitric oxide metabolic process] which results in decreased abundance of Nitric Oxide], in Eye (PMID 32172062)
- the compound inhibits the reaction [[potassium bromate affects nitric oxide metabolic process] which results in decreased abundance of Nitric Oxide], in Kidney (PMID 37865952)
- the compound inhibits the reaction [[[potassium bromate co-treated with Caffeine] affects nitric oxide metabolic process] which results in decreased abundance of Nitric Oxide], in Kidney (PMID 37865952)
- the compound inhibits the reaction [Methylprednisolone results in decreased ossification], in Femur (PMID 30878453)
- the compound inhibits the reaction [Cisplatin results in increased positive regulation of apoptotic DNA fragmentation], in Corpus Striatum (PMID 26120027)
- the compound inhibits the reaction [bisphenol A results in increased positive regulation of arginase activity], in Penis (PMID 32428650)
- the compound inhibits the reaction [[NG-Nitroarginine Methyl Ester co-treated with bisphenol A] results in increased positive regulation of arginase activity], in Penis (PMID 32428650)
- the compound inhibits the reaction [NG-Nitroarginine Methyl Ester results in increased positive regulation of arginase activity], in Penis (PMID 32428650)
- the compound inhibits the reaction [Cisplatin results in decreased positive regulation of ATPase-coupled calcium transmembrane transporter activity], in Corpus Striatum (PMID 26120027)
- the compound inhibits the reaction [bisphenol A results in increased positive regulation of ATP-dependent activity], in Penis (PMID 32428650)
- the compound inhibits the reaction [[NG-Nitroarginine Methyl Ester co-treated with bisphenol A] results in increased positive regulation of ATP-dependent activity], in Penis (PMID 32428650)
- the compound inhibits the reaction [NG-Nitroarginine Methyl Ester results in increased positive regulation of ATP-dependent activity], in Penis (PMID 32428650)
- the compound inhibits the reaction [Cisplatin results in decreased positive regulation of glutathione peroxidase activity], in Corpus Striatum (PMID 26120027)
- [bisphenol A co-treated with the compound] results in increased positive regulation of hydrolase activity, in Penis (PMID 32428650)
- the compound inhibits the reaction [bisphenol A results in increased positive regulation of hydrolase activity], in Penis (PMID 32428650)
- the compound inhibits the reaction [[NG-Nitroarginine Methyl Ester co-treated with bisphenol A] results in increased positive regulation of hydrolase activity], in Penis (PMID 32428650)
- the compound inhibits the reaction [NG-Nitroarginine Methyl Ester results in increased positive regulation of hydrolase activity], in Penis (PMID 32428650)
- [NG-Nitroarginine Methyl Ester co-treated with the compound] results in increased positive regulation of hydrolase activity, in Penis (PMID 32428650)
- the compound inhibits the reaction [bisphenol A results in increased positive regulation of peptidase activity], in Plasma (PMID 32428650)
- the compound inhibits the reaction [[NG-Nitroarginine Methyl Ester co-treated with bisphenol A] results in increased positive regulation of peptidase activity], in Plasma (PMID 32428650)
- the compound inhibits the reaction [NG-Nitroarginine Methyl Ester results in increased positive regulation of peptidase activity], in Plasma (PMID 32428650)
- [NG-Nitroarginine Methyl Ester co-treated with bisphenol A co-treated with the compound] results in increased positive regulation of peptidase activity, in Plasma (PMID 32428650)
- [NG-Nitroarginine Methyl Ester co-treated with the compound] results in increased positive regulation of peptidase activity, in Plasma (PMID 32428650)
- the compound inhibits the reaction [Cisplatin results in decreased positive regulation of P-type sodium:potassium-exchanging transporter activity], in Corpus Striatum (PMID 26120027)
- the compound inhibits the reaction [Cisplatin results in increased positive regulation of reactive oxygen species biosynthetic process], in Corpus Striatum (PMID 26120027)
- the compound inhibits the reaction [Cisplatin results in increased positive regulation of superoxide dismutase activity], in Corpus Striatum (PMID 26120027)
- the compound inhibits the reaction [Cyclophosphamide results in decreased protein-glutamine gamma-glutamyltransferase activity], in Liver (PMID 33992719)
- the compound inhibits the reaction [Cyclophosphamide results in increased protein-glutamine gamma-glutamyltransferase activity], in Serum (PMID 33992719)
- the compound inhibits the reaction [3-nitropropionic acid results in increased protein modification process], in Brain (PMID 21945202)
- the compound inhibits the reaction [3-nitropropionic acid results in increased protein modification process], in Plasma (PMID 21945202)
- the compound inhibits the reaction [Cisplatin results in increased protein oxidation], in Corpus Striatum (PMID 26120027)
- the compound inhibits the reaction [Cisplatin results in increased protein oxidation], in Kidney (PMID 26612654)
- the compound affects purine nucleotide metabolic process, in Kidney (PMID 37865952)
- [the compound affects purine nucleotide metabolic process] which results in decreased abundance of Uric Acid, in Kidney (PMID 37865952)
- the compound inhibits the reaction [[Caffeine affects purine nucleotide metabolic process] which results in increased abundance of Uric Acid], in Kidney (PMID 37865952)
- the compound inhibits the reaction [[potassium bromate affects purine nucleotide metabolic process] which results in increased abundance of Uric Acid], in Kidney (PMID 37865952)
- the compound inhibits the reaction [[[potassium bromate co-treated with Caffeine] affects purine nucleotide metabolic process] which results in increased abundance of Uric Acid], in Kidney (PMID 37865952)
- the compound inhibits the reaction [Cisplatin results in increased reactive oxygen species biosynthetic process], in Kidney (PMID 26612654)
- the compound inhibits the reaction [sodium arsenite results in increased reactive oxygen species biosynthetic process], in Blood (PMID 27174133)
- the compound inhibits the reaction [Glucose results in increased reactive oxygen species metabolic process], in Heart, Myoblasts, Cell Line (PMID 24399619)
- the compound inhibits the reaction [[Oxygen deficiency co-treated with Oxygen] results in increased reactive oxygen species metabolic process], in Heart, Myoblasts, Cell Line (PMID 25773745)
- NFE2L2 mutant form inhibits the reaction [the compound inhibits the reaction [[Oxygen deficiency co-treated with Oxygen] results in increased reactive oxygen species metabolic process]], in Heart, Myoblasts, Cell Line (PMID 25773745)
- the compound inhibits the reaction [Glucose affects regulation of mitochondrial membrane potential], in Heart, Myoblasts, Cell Line (PMID 24399619)
- the compound inhibits the reaction [[Oxygen deficiency co-treated with Oxygen] affects regulation of mitochondrial membrane potential], in Heart, Myoblasts, Cell Line (PMID 25773745)
- the compound inhibits the reaction [3-nitropropionic acid results in increased release of cytochrome c from mitochondria], in Brain (PMID 21945202)
- the compound inhibits the reaction [Acrylamide results in decreased sperm motility], in Epididymis, Spermatozoa (PMID 36598108)
- the compound inhibits the reaction [sodium arsenite results in decreased succinate dehydrogenase (ubiquinone) activity], in Heart, Mitochondria (PMID 27174133)
- the compound inhibits the reaction [3-nitropropionic acid results in decreased superoxide dismutase activity], in Brain (PMID 21945202)
- the compound inhibits the reaction [3-nitropropionic acid results in decreased superoxide dismutase activity], in Plasma (PMID 21945202)
- the compound inhibits the reaction [Acrylamide results in decreased superoxide dismutase activity], in Testis (PMID 36598108)
- the compound inhibits the reaction [Cisplatin results in decreased superoxide dismutase activity], in Kidney (PMID 26612654)
- the compound inhibits the reaction [Oxaliplatin results in decreased superoxide dismutase activity], in Kidney (PMID 38037725)
- the compound inhibits the reaction [Oxaliplatin results in decreased superoxide dismutase activity], in Liver (PMID 38037725)
- the compound inhibits the reaction [[Oxygen deficiency co-treated with Oxygen] results in decreased superoxide dismutase activity], in Heart, Myoblasts, Cell Line (PMID 25773745)
- the compound inhibits the reaction [sodium arsenite results in decreased superoxide dismutase activity], in Heart (PMID 27174133)
- the compound affects swimming behavior (PMID 31614129)
- the compound inhibits the reaction [bisphenol A results in increased T cell antigen processing and presentation] (PMID 32810514)
- the compound inhibits the reaction [[NG-Nitroarginine Methyl Ester co-treated with bisphenol A] results in increased T cell antigen processing and presentation] (PMID 32810514)
- the compound inhibits the reaction [NG-Nitroarginine Methyl Ester results in increased T cell antigen processing and presentation] (PMID 32810514)
- the compound inhibits the reaction [[Acrylamide affects testosterone biosynthetic process] which results in decreased abundance of Dihydrotestosterone], in Serum (PMID 36598108)
- the compound inhibits the reaction [sodium arsenite results in increased triglyceride biosynthetic process], in Serum (PMID 27174133)
- the compound results in decreased triglyceride biosynthetic process, in Plasma (PMID 21820093)
- 2-(4-morpholinyl)-8-phenyl-4H-1-benzopyran-4-one inhibits the reaction [the compound results in increased tube formation], in Endothelial Progenitor Cells, Cells, Cultured (PMID 29510123)
- the compound results in increased tube formation, in Endothelial Progenitor Cells, Cells, Cultured (PMID 29510123)
- plerixafor inhibits the reaction [the compound results in increased tube formation], in Endothelial Progenitor Cells, Cells, Cultured (PMID 29510123)
- the compound inhibits the reaction [sodium arsenite results in decreased ubiquinol-cytochrome-c reductase activity], in Heart, Mitochondria (PMID 27174133)
- the compound inhibits the reaction [[Oxaliplatin affects urea metabolic process] which results in increased abundance of Urea], in Serum (PMID 38037725)
- the compound affects wound healing, in Foot (PMID 24880026)

Compound: naringin (MeSH C005274)
